NAD+ + (S)-3-Hydroxy-2-methyl-butanoyl-CoA = NADH + 2-Methyl-3-acetoacetyl-CoA ( Valine,Leucine and Isoleucine degradation )
Source: INOH, through Pathway Commons. Organism: Homo sapiens.
The pairs below are inferred automatically from reactions and complexes. Any citations are for those, not for the pair itself. Where INOH names a whole class, such as kinases, every member is listed, tested or not.

Binary relations derived from the pathway's reactions:
Each of (S)-3-Hydroxy-2-methyl-butanoyl-CoA, 2-methylacetoacetyl-CoA is consumed under control of EHHADH, HADH, HADHA, HSD17B10.
(S)-3-Hydroxy-2-methyl-butanoyl-CoA is used to produce 2-methylacetoacetyl-CoA.
2-methylacetoacetyl-CoA is used to produce (S)-3-Hydroxy-2-methyl-butanoyl-CoA.
Each of EHHADH, HADH, HADHA controls production of (S)-3-Hydroxy-2-methyl-butanoyl-CoA, 2-methylacetoacetyl-CoA.
HSD17B10 controls production of (S)-3-Hydroxy-2-methyl-butanoyl-CoA; 2-methylacetoacetyl-CoA [PMID 12696021, 15342248].

Genes (4): EHHADH, HADH, HADHA, HSD17B10
Small molecules (2): (S)-3-Hydroxy-2-methyl-butanoyl-CoA; 2-methylacetoacetyl-CoA